Casbene
KEGG compound C01414

Properties
  Formula: C20H32
  Exact mass: 272.2504
  Mol weight: 272.47

Reactions
  Geranylgeranyl diphosphate <=> Casbene + Diphosphate (R02064, EC 4.2.3.8)

Pathways
  Diterpenoid biosynthesis (map00904)
  Biosynthesis of terpenoids and steroids (map01062)
  Metabolic pathways (map01100)
  Biosynthesis of secondary metabolites (map01110)

Classification
  Lipids > PR  Prenol lipids > PR01 Isoprenoids > PR0104 C20 isoprenoids (diterpenes) > PR010429 Casbane diterpenoids
  Phytochemical compounds > Terpenoids > Diterpenoids (C20) > Cembrenes

Cross-references
  CAS: 24286-51-9
  PubChem: 4602
  ChEBI: 17695
  LIPIDMAPS: LMPR0104290001
  KNApSAcK: C00000864
  J-GLOBAL: J244.553K
